allose kinase
EC 2.7.1.55
Class: Transferases > Transferring phosphorus-containing groups > Phosphotransferases with an alcohol group as acceptor
Systematic name: ATP:D-allose 6-phosphotransferase
Also called: allokinase (phosphorylating); allokinase; D-allokinase; D-allose-6-kinase

## Reaction
  ATP + D-allose = ADP + D-allose 6-phosphate

## Reactions in KEGG
  ATP + D-Allose <=> ADP + D-Allose 6-phosphate (R03576)

## Substrates
  ATP; D-allose

## Products
  ADP; D-allose 6-phosphate

## Pathways
  Fructose and mannose metabolism (map00051)
  Metabolic pathways (map01100)
  Microbial metabolism in diverse environments (map01120)

## Orthologs
  allose kinase (alsK, K00881): E. coli alsK

## History
  EC 2.7.1.55 created 1972

## References
  Gibbins LN and Simpson FJ. The purification and properties of D-allose-6-kinase from Aerobacter aerogenes. Can J Microbiol 9:769-779 (1963)
